Equation: trans-5-O-(4-coumaroyl)-D-quinate + reduced [NADPH--hemoprotein reductase] + O2 = 5-O-[(E)-caffeoyl]-D-quinate + oxidized [NADPH--hemoprotein reductase] + H2O + H(+)
Left side:
- trans-5-O-(4-coumaroyl)-D-quinate: CHEBI:57575; formula C16H17O8, charge -1; SMILES O=C(/C=C/c1ccc(O)cc1)O[C@@H]1C[C@](O)(C(=O)[O-])C[C@@H](O)[C@H]1O
- reduced [NADPH--hemoprotein reductase]: GENERIC:11964; reactive part FMNH2 (CHEBI:57618)
- O2 [dioxygen]: CHEBI:15379; formula O2, charge 0; SMILES O=O
Right side:
- 5-O-[(E)-caffeoyl]-D-quinate [trans-5-O-caffeoyl-D-quinate]: CHEBI:57754; formula C16H17O9, charge -1; SMILES O=C(/C=C/c1ccc(O)c(O)c1)O[C@@H]1C[C@@](O)(C(=O)[O-])C[C@@H](O)[C@@H]1O
- oxidized [NADPH--hemoprotein reductase]: GENERIC:11965; reactive part FMN (CHEBI:58210)
- H2O [water]: CHEBI:15377; formula H2O, charge 0; SMILES O
- H(+) [hydron]: CHEBI:15378; formula H, charge 1; SMILES [H+]
Reaction SMILES (left to right): O=C(/C=C/C1=CC=C(O)C=C1)O[C@@H]1C[C@](O)(C(=O)[O-])C[C@@H](O)[C@H]1O.CC1=C(C)C=C2C(=C1)NC1=C(NC(=O)NC1=O)N2C[C@H](O)[C@H](O)[C@H](O)COP(=O)([O-])[O-].O=O>>[H][C@]1(O)[C@H](O)C[C@](O)(C(=O)[O-])C[C@H]1OC(=O)/C=C/C1=CC(O)=C(O)C=C1.CC1=C(C)C=C2C(=C1)/N=C1/C(=O)[N-]C(=O)N=C1N2C[C@H](O)[C@H](O)[C@H](O)COP(=O)([O-])[O-].[H]O[H].[H+]
Status: approved, chemically balanced.

Literature: PMID:17160453, PMID:11429408, PMID:2821918

Enzyme classification: EC 1.14.14.96, 5-O-(4-coumaroyl)-D-quinate 3'-monooxygenase
Gene Ontology function: GO:0047083 5-O-(4-coumaroyl)-D-quinate 3'-monooxygenase activity
Cross-references: MetaCyc 1.14.13.36-RXN; KEGG R04342
Rhea entry RHEA:16265.
